Organism: Homo sapiens
Source: CollecTRI2
Regulator class: transcription cofactor
Content: signed links from curated resources and from text mining of abstracts (ExTRI2); counts in brackets are statements of an increase or a decrease

Targets with no sign in the literature, given a positive sign by the database's default rules (2):
- CDK4 (cyclin dependent kinase 4): ExTRI2; PMID 38173098
- FABP4 (fatty acid binding protein 4): ExTRI2; PMID 20194623

Regulator: MED8 (mediator complex subunit 8)
